MNXR112397: L-glutamate:4-aminobutyryl-[acp] ligase (ADP-forming)

Reaction: ATP + L-glutamate + 4-Aminobutyryl-[acp] = ADP + gamma-L-Glutamyl-4-aminobutyryl-[acp] + phosphate
Not balanced or not checked.
Compounds:
- ATP (MNXM3; chebi:30616), C10H12N5O13P3, charge -4, SMILES NC1=NC=NC2=C1N=CN2[C@@H]1O[C@H](COP(=O)([O-])OP(=O)([O-])OP(=O)([O-])[O-])[C@@H](O)[C@H]1O
- L-glutamate (MNXM741173; chebi:29985), C5H8NO4, charge -1, SMILES [NH3+][C@@H](CCC(=O)[O-])C(=O)[O-]
- 4-Aminobutyryl-[acp] (MNXM97428; chebi:81452), C4H8NOS*, charge 0, SMILES [*]SC(=O)CCCN
- ADP (MNXM40333; chebi:456216), C10H12N5O10P2, charge -3, SMILES NC1=NC=NC2=C1N=CN2[C@@H]1O[C@H](COP(=O)([O-])OP(=O)([O-])[O-])[C@@H](O)[C@H]1O
- gamma-L-Glutamyl-4-aminobutyryl-[acp] (MNXM727090; chebi:81453), C9H15N2O4S*, charge 0, SMILES [*]SC(=O)CCCNC(=O)CC[C@H](N)C(=O)O
- phosphate (MNXM9; chebi:43474), HO4P, charge -2, SMILES [H]OP(=O)([O-])[O-]
EC numbers: 6.2.1.39 ([butirosin acyl-carrier protein]--L-glutamate ligase)

The same reaction in each source database:
- KEGG R08906 (L-glutamate:4-aminobutyryl-[acp] ligase (ADP-forming)): ATP + L-Glutamate + 4-Aminobutyryl-[acp] <=> ADP + Orthophosphate + 4-(gamma-L-Glutamylamino)butanoyl-[acp]
- MetaCyc RXN-13215: a 4-amino butanoyl-[BtrI L-glutamyl-carrier protein] + L-glutamate + ATP => a 4-(gamma-L-glutamylamino)butanoyl-[BtrI L-glutamyl-carrier protein] + ADP + phosphate + H+
